Intracellular demand in Escherichia coli NA114
Subsystem of iECNA114_1301, a genome-scale metabolic model of Escherichia coli NA114. It holds 7 reactions.
The model file names no subsystems; reactions are grouped by the subsystem or pathway that their identifiers have in BiGG, VMH, KEGG or MetaCyc, so a group may be only a fragment of its pathway.

Boundary reactions, cytosol, leaves the system: P-Cresol; 5'-deoxyribose; Aminoacetaldehyde; S-Adenosyl-4-methylthio-2-oxobutanoate; (2R,4S)-2-methyl-2,3,3,4-tetrahydroxytetrahydrofuran; Oxamate.
Boundary reactions, periplasm, leaves the system: 2 3 2'3' Tetrakis beta hydroxymyristoyl D glucosaminyl 1 6 beta D glucosamine 1 4' bisphosphate.